Relations of Homo sapiens FANCA in PhosphoSitePlus, through Pathway Commons

FANCA has its phosphorylation controlled by AKT1 [PMID 11855836]; ATR [PMID 9398857, 9742112, 9789045, 10373536, 11050007, 11063725 and 15 more]; AURKA [PMID 27398318]; NEK2 [PMID 23806870]; PRKAA1 [PMID 27449087].
FANCA has its state changed by ATR [PMID 9398857, 9742112, 9789045, 10373536, 11050007, 11063725 and 15 more].